Relations of Homo sapiens IGKV1OR9-2 in Comparative Toxicogenomics Database, through Pathway Commons

IGKV1OR9-2 is affected by S-(1,2-dichlorovinyl)-L-cysteine [PMID 35811015].